Compound: 4-Aminoanhydrochlortetracycline
KEGG compound C18299
Also called: 4-Aminoanhydro-7-chlorotetracycline

Properties:
- Formula: C20H17ClN2O7
- Exact mass: 432.0724
- Mol weight: 432.81

Cross-references:
- PubChem: 103061481
